Target: AURKB
Organism: Homo sapiens
Identifier: Q96GD4
Protein name: Aurora kinase B

Regulation collected from pathway and interaction resources:
INCENP (Inner centromere protein) activates AURKB [BioGRID, DIP, HINT, HPRD, IntAct, Lit-BM-17, SIGNOR, SPIKE, Wang; PMID 12925766, 19357306, 20739936, 11050385, 16239925, 16571674, 17956729, 20562864, 21346195, 21554500, 22920039, 27332895, 29568061, 32707033, 33961781, 35271311, 21051298, 15249581, 15316025, 18477699, 18773538, 19951914, 19995937, 20430883, 15866179]
AURKB (Aurora kinase B) activates AURKB [HINT, Kinexus, PhosphoSite, SIGNOR, dbPTM, iPTMnet, phosphoELM; PMID 21658950, 22371557, 14722118, 16565220, 18032922, 20171103, 20593489, 20705812, 21554500, 21785464, 22904328, 25298395, 25402682, 26460953, 26829474, 27557660, 28004745, 31154600, 18220336, 18691976]
BIRC5 (Baculoviral IAP repeat-containing protein 5) activates AURKB [BioGRID, HINT, HPRD, IntAct, Lit-BM-17, SPIKE, Wang; PMID 12419797, 11516652, 11976319, 16291752, 17099693, 17681274, 19357306, 21554500, 24571573, 27332895, 31315909, 18477699, 19995937, 20430883, 21051298, 19287963, 17145710]
FOXM1 (Forkhead box protein M1) activates (majority of sources) or inhibits AURKB [SPIKE, Wang; PMID 15689977, 15817462, 16314512, 17173139]
CENPA (Histone H3-like centromeric protein A) activates AURKB [HINT, HPRD, SIGNOR, Wang; PMID 11756469, 20593489, 20663916]
CHEK1 (Serine/threonine-protein kinase Chk1) activates AURKB [PhosphoSite, RLIMS-P, SIGNOR, iPTMnet; PMID 17276342, 22024163, 23321637]
CHEK2 (Serine/threonine-protein kinase Chk2) activates AURKB [PhosphoSite, SIGNOR; PMID 24798733, 29362225]
E2F1 (Transcription factor E2F1) activates AURKB [ACSN, SPIKE; PMID 15033491, 18319725]
E2F4 (Transcription factor E2F4) activates AURKB [ACSN, SPIKE; PMID 15033491, 18319725]
FBXL2 (F-box/LRR-repeat protein 2) inhibits AURKB [HINT, SIGNOR; PMID 23370391, 23928698]
KLHL13 (Kelch-like protein 13) activates AURKB [HINT, SIGNOR; PMID 17543862, 19995937]
KLHL9 (Kelch-like protein 9) activates AURKB [HINT, SIGNOR; PMID 17543862, 19995937]
AURKA (Aurora kinase A) acts on AURKB [RLIMS-P, iPTMnet; PMID 26369427]
AURKC (Aurora kinase C) acts on AURKB [RLIMS-P, Wang; PMID 24632603]
CDC7 (Cell division cycle 7-related protein kinase) acts on AURKB [PhosphoSite; PMID 31819079]
CREB1 (Cyclic AMP-responsive element-binding protein 1) activates AURKB [SPIKE; PMID 20864035]
CUL1+RBX1+SKP1 complex inhibits AURKB [SIGNOR; PMID 23370391]
CUL3+RBX1+SKP1 complex activates AURKB [SIGNOR; PMID 17543862]
KLHL21 (Kelch-like protein 21) activates AURKB [SIGNOR; PMID 19995937]
PARP1 (Poly [ADP-ribose] polymerase 1) inhibits AURKB [SPIKE; PMID 16647857]
POGZ (Pogo transposable element with ZNF domain) activates AURKB [SIGNOR; PMID 20562864]
Signalling regulators without a cited paper, each inhibits AURKB: CDKN2A [Wang]; PPP1CA+PPP1CB+PPP1CC, PPP2CA+PPP2CB+PPP2R1A+PPP2R1B+PPP2R5A+PPP2R5B+PPP2R5C+PPP2R5D+PPP2R5E+SGO1 [KEGG-MEDICUS]
Signalling regulators without a cited paper, each activates AURKB: FLT3LG [KEGG]; KIF20A, PEBP1 [Wang]
Signalling regulators without a cited paper, each acts on AURKB: HIPK3 [PhosphoPoint]; PRKCE [PhosphoSite]; STK4 [HPRD, PhosphoSite, iPTMnet, phosphoELM]
E2F4 (Transcription factor E2F4) induces transcription of AURKB [DoRothEA-A, ENCODE-proximal, HTRIdb, PAZAR, ReMap, RegNetwork, TRED, TRRUST, DoRothEA confidence A; PMID 15033491, 17531812]
AR (Androgen receptor) regulates transcription of AURKB [HTRIdb; PMID 20610535]
E2F1 (Transcription factor E2F1) induces transcription of AURKB [ARACNe-GTEx, TRRUST, DoRothEA confidence D; PMID 15033491]
EWSR1 (RNA-binding protein EWS) induces transcription of AURKB [ExTRI, NTNU.Curated; PMID 19074838]
FLI1 (Friend leukemia integration 1 transcription factor) induces transcription of AURKB [ExTRI, NTNU.Curated; PMID 19074838]
FOXM1 (Forkhead box protein M1) induces transcription of AURKB [ARACNe-GTEx, ExTRI, NTNU.Curated, TFe, DoRothEA confidence A; PMID 22767597]
FOXP3 (Forkhead box protein P3) regulates transcription of AURKB [HTRIdb; PMID 20554955]
NR1I2 (Nuclear receptor subfamily 1 group I member 2) induces transcription of AURKB [HTRI, HTRIdb, DoRothEA confidence D; PMID 19129222]
SRSF2 (Serine/arginine-rich splicing factor 2) induces transcription of AURKB [IntAct; PMID 23663783]
hsa-let-7a targets the mRNA of AURKB [miRTarBase; PMID 23769985]
hsa-let-7b-5p targets the mRNA of AURKB [miRTarBase; PMID 32856506]
hsa-let-7e-5p targets the mRNA of AURKB [miRTarBase; PMID 23774216]
hsa-miR-204-5p targets the mRNA of AURKB [miRecords; PMID 20369013]
hsa-miR-24-3p targets the mRNA of AURKB [miR2Disease, miRTarBase, miRecords; PMID 19748357]
Small molecules without a cited paper, each acts on AURKB: 10113978, 176870, 208908, 216239, 25141092, 3062316, 3081361 [CancerDrugsDB]
Phosphorylation at Ser7 by AURKB [HPRD, PhosphoSite, phosphoELM]
Phosphorylation at Thr16 by AURKB [HPRD, PhosphoSite]
Phosphorylation at Thr73 by AKT1 [PhosphoSite]
Phosphorylation at Ser227 by PRKCE [PhosphoSite]
Phosphorylation at Thr232 by AURKB [HPRD, KEA, PhosphoSite, RLIMS-P, SIGNOR, phosphoELM; PMID 14722118, 16565220, 18767990, 22024163, 22801782, 22990868, 23071152, 23707920, 24344188, 24853431, 26528436, 27074040]; STK4 [HPRD, PhosphoSite, phosphoELM]
Phosphorylation at Thr236 by CDC7 [PhosphoSite]
Phosphorylation at Ser331 by CHEK1 [PhosphoSite, RLIMS-P, SIGNOR; PMID 17276342, 22024163, 23321637]; CHEK2 [PhosphoSite, SIGNOR; PMID 24798733]
Binding partners, no direction known: CDC37 [HINT, IntAct, Lit-BM-17; PMID 29568061, 32707033, 33961781, 35271311, 25036637, 26186194]; MAPRE1 [DIP, IntAct, Lit-BM-17; PMID 18477699]; PPP1CA [Lit-BM-17, SPIKE; PMID 17274640, 17145710]

Intercellular roles and location: intracellular, receptor